Ibsp (MGI:MGI:96389)
Organism: Mus musculus
Type: Gene Ontology causal activity model

Annotated activities:
- Ibsp acts causally upstream of or within extracellular matrix organization [direct assay: PMID 18757743]
- Ibsp acts causally upstream of or within cellular response to growth factor stimulus [direct assay: PMID 7848824]
- Ibsp acts causally upstream of or within bone mineralization (occurs in tibia) [mutant phenotype: PMID 25464126]